D-ribose degradation in Clostridium botulinum (strain Eklund 17B / Type B)

Class: Carbohydrate metabolism

Sub-pathway: D-ribose 5-phosphate from beta-D-ribopyranose
Step 1 of 2: D-ribose pyranase, gene rbsD (CLL_A1528), UniProt B2TK87, EC 5.4.99.62
  beta-D-ribopyranose = beta-D-ribofuranose [RHEA:25432]
  Location: Cytoplasm
  Function: Catalyzes the interconversion of beta-pyran and beta-furan forms of D-ribose.
  Evidence for the pathway: by sequence model
